Reaction: H2O + Benzyloxycarbonyl-Phe-Arg-p-nitroanilide <-> 4-Nitroaniline + Benzyloxycarbonyl-Phe-Arg (SABIO-RK)

Rattus norvegicus: cathepsin B (EC 3.4.22.1), Ctsb (P00787). Source: Characterization of recombinant rat Cathepsin B and nonglycosylated mutants expressed in yeast (PMID 1537854).
  - Benzyloxycarbonyl-Phe-Arg-p-nitroanilide + H2O => 4-Nitroaniline + Benzyloxycarbonyl-Phe-Arg; tissue liver; rate law Michaelis-Menten; pH 6, 24 °C; Km(Benzyloxycarbonyl-Phe-Arg-p-nitroanilide) 0.00062 ± 9e-05 M, kcat 35.2 ± 1.59 s^-1, concentration(Benzyloxycarbonyl-Phe-Arg-p-nitroanilide) 2.7e-05 to 0.00016 M, kcat/Km(Benzyloxycarbonyl-Phe-Arg-p-nitroanilide) 5.71e+04 ± 7120 M^-1 s^-1
  - Benzyloxycarbonyl-Phe-Arg-p-nitroanilide + H2O => 4-Nitroaniline + Benzyloxycarbonyl-Phe-Arg; tissue liver; kcat/Km(Benzyloxycarbonyl-Phe-Arg-p-nitroanilide) 5.22e+04 ± 173 M^-1 s^-1, concentration(Benzyloxycarbonyl-Phe-Arg-p-nitroanilide) 2.7e-05 to 0.00016 M
  - Benzyloxycarbonyl-Phe-Arg-p-nitroanilide + H2O => 4-Nitroaniline + Benzyloxycarbonyl-Phe-Arg; tissue liver; kcat/Km(Benzyloxycarbonyl-Phe-Arg-p-nitroanilide) 5.77e+04 ± 1470 M^-1 s^-1, kcat 34.4 ± 3.9 s^-1, Km(Benzyloxycarbonyl-Phe-Arg-p-nitroanilide) 0.0006 ± 8e-05 M, concentration(Benzyloxycarbonyl-Phe-Arg-p-nitroanilide) 2.7e-05 to 0.00016 M
  - Benzyloxycarbonyl-Phe-Arg-p-nitroanilide + H2O => Benzyloxycarbonyl-Phe-Arg + 4-Nitroaniline; tissue liver; concentration(Benzyloxycarbonyl-Phe-Arg-p-nitroanilide) 2.7e-05 to 0.00016 M, Km(Benzyloxycarbonyl-Phe-Arg-p-nitroanilide) 0.000208 ± 2e-05 M, kcat 23.1 ± 0.36 s^-1
  - H2O + Benzyloxycarbonyl-Phe-Arg-p-nitroanilide => 4-Nitroaniline + Benzyloxycarbonyl-Phe-Arg; tissue liver; kcat 31.6 s^-1, Km(Benzyloxycarbonyl-Phe-Arg-p-nitroanilide) 0.0003 M, concentration(Benzyloxycarbonyl-Phe-Arg-p-nitroanilide) 2.7e-05 to 0.00016 M